A KEGG ortholog group

## Pathways
* Arginine and proline metabolism (map00330)
* Metabolic pathways (map01100)
* Biosynthesis of secondary metabolites (map01110)

## Functional classification
* Enzymes > 4. Lyases > 4.3  Carbon-nitrogen lyases > 4.3.1  Ammonia-lyases > 4.3.1.12  this ortholog

Name of this ortholog: ornithine cyclodeaminase
KEGG ortholog K28013
EC: 4.3.1.12

## Cross-references
* COG: COG1915
* GO: 0008473
